Summary of signaling pathways that regulate stress-induced transcript abundance for genes encoding mitochondrial proteins
Identification of Regulatory Pathways Controlling Gene Expression of Stress-Responsive Mitochondrial Proteins in Arabidopsis. Lois H.M. Ho, et al. Plant Physiol. 2008 Aug;147(4):1858-1873. PMC2492625, F8

Summary of signaling pathways that regulate stress-induced transcript abundance for genes encoding mitochondrial proteins. Three distinctive pathways regulate mitochondrial stress response at a transcriptional level, an SA-dependent pathway represented by BCS1. A second pathway that represents a convergence point for signals generated by H2O2 and rotenone that act via the same CAREs. H2O2 and rotenone act at a transcriptional level, with some differences evident between genes, namely rotenone also has a repressive effect on specific regions of the AOX1a promoter, whereas rotenone has no direct effect on the promoter of UPOX. A third pathway that acts via EDS1 and PAD4 regulates only AOX1a. The AOX1a promoter is strongly repressed under normal conditions and is derepressed upon treatment. The regulation of transcript abundance upon treatment with SA is regulated at a transcriptional level for BCS1 and posttranscriptionally for AOX1a, NDB2, and UPOX. SA has a small but significant effect on the UPOX promoter and this may be indirect by triggering oxidative stress (see text for details).
